OptFlux repository model iIN800: Branched chain amino acid metabolism (valine, leucine, and isoleucine)
Organism: Saccharomyces cerevisiae S288C
16 reactions and 8 genes.

1. Acetolactate synthase catalytic subunit, mitochondrial, EC 2.2.1.6
   2 pyruvate_C3H4O3 => CO2_CO2 + 2-acetolactate_C5H8O4  (mitochondria)
   Genes: ILV2 [YMR108W]

2. Ketol-acid reductoisomerase, mitochondrial, EC 1.1.1.86
   NADPH_C21H30N7O17P3 + 2-acetolactate_C5H8O4 => (R)-3-hydroxy-3-methyl-2-oxobutanoate_C5H8O4 + NADP(+)_C21H28N7O17P3  (mitochondria)
   Genes: ILV5 [YLR355C]

3. Dihydroxy-acid dehydratase, mitochondrial, EC 4.2.1.9
   (R)-3-hydroxy-3-methyl-2-oxobutanoate_C5H8O4 => (R)-3-methyl-2-oxobutanoate_C5H8O3  (mitochondria)
   Genes: ILV3 [YJR016C]

4. 2-isopropylmalate synthase, EC 2.3.3.13
   (R)-3-methyl-2-oxobutanoate_C5H8O3 + acetyl-CoA_C23H38N7O17P3S => 2-isopropylmalate_C7H12O5 + coenzyme A_C21H36N7O16P3S  (mitochondria)
   Genes: LEU4 [YNL104C]

5. Acetolactate synthase catalytic subunit, mitochondrial, EC 2.2.1.6
   2-oxobutanoate_C4H6O3 + pyruvate_C3H4O3 => CO2_CO2 + acetohydroxybutyrate_C6H10O4  (mitochondria)
   Genes: ILV2 [YMR108W]

6. Ketol-acid reductoisomerase, mitochondrial, EC 1.1.1.86
   NADPH_C21H30N7O17P3 + acetohydroxybutyrate_C6H10O4 => (2R,3R)-2,3-dihydroxy-3-methylpentanoate_C6H12O4 + NADP(+)_C21H28N7O17P3  (mitochondria)
   Genes: ILV5 [YLR355C]

7. Dihydroxy-acid dehydratase, mitochondrial, EC 4.2.1.9
   (2R,3R)-2,3-dihydroxy-3-methylpentanoate_C6H12O4 => 3-methyl-2-oxopentanoate_C6H10O3  (mitochondria)
   Genes: ILV3 [YJR016C]

8. Branched-chain-amino-acid aminotransferase, mitochondrial, EC 2.6.1.42
   glutamate_C5H9NO4 + 3-methyl-2-oxopentanoate_C6H10O3 <=> L-isoleucine_C6H13NO2 + 2-oxoglutarate_C5H6O5  (mitochondria)
   Genes: BAT1 [YHR208W]

9. Branched-chain-amino-acid aminotransferase, mitochondrial, EC 2.6.1.42
   glutamate_C5H9NO4 + 4-methyl-2-oxopentanoate_C6H10O3 <=> 2-oxoglutarate_C5H6O5 + L-leucine_C6H13NO2  (mitochondria)
   Genes: BAT1 [YHR208W]

10. 3-isopropylmalate dehydratase, EC 4.2.1.33
   2-isopropylmaleate_C7H10O4 <=> 2-isopropylmalate_C7H12O5  (cytosol)
   Genes: LEU1 [YGL009C]

11. 3-isopropylmalate dehydratase, EC 4.2.1.33
   3-isopropylmalate_C7H12O5 <=> 2-isopropylmalate_C7H12O5  (cytosol)
   Genes: LEU1 [YGL009C]

12. 3-isopropylmalate dehydrogenase, EC 1.1.1.85
   NAD(+)_C21H27N7O14P2 + 2-isopropylmalate_C7H12O5 => NADH_C21H29N7O14P2 + 4-methyl-2-oxopentanoate_C6H10O3 + CO2_CO2  (cytosol)
   Genes: LEU2 [YCL018W]

13. Branched-chain-amino-acid aminotransferase, cytosolic, EC 2.6.1.42
   L-glutamate_C5H9NO4 + 4-methyl-2-oxopentanoate_C6H10O3 <=> L-leucine_C6H13NO2 + 2-oxoglutarate_C5H6O5  (cytosol)
   Genes: BAT2 [YJR148W]

14. Branched-chain-amino-acid aminotransferase, cytosolic, EC 2.6.1.42
   3-methyl-2-oxopentanoate_C6H10O3 + L-glutamate_C5H9NO4 <=> L-isoleucine_C6H13NO2 + 2-oxoglutarate_C5H6O5  (cytosol)
   Genes: BAT2 [YJR148W]

15. Branched-chain-amino-acid aminotransferase, cytosolic, EC 2.6.1.42
   (R)-3-methyl-2-oxobutanoate_C5H8O3 + L-glutamate_C5H9NO4 <=> L-valine_C5H11NO2 + 2-oxoglutarate_C5H6O5  (cytosol)
   Genes: BAT2 [YJR148W]

16. Dihydroxy-acid dehydratase, mitochondrial, EC 4.2.1.9
   (R)-2,3-dihydroxy-3-methylbutanoate_C5H10O4 => 3-methyl-2-oxobutanoate_C5H8O3  (mitochondria)
   Genes: ILV3 [YJR016C]

Genes: ILV5, ILV2, LEU1, ILV3, LEU4, LEU2, BAT2, BAT1